MNXR134571: erythromycin-D,NADPH:oxygen oxidoreductase (12-hydroxylating)

Reaction: erythromycin D = erythromycin C
Not balanced or not checked.
EC numbers: 1.14.13.154 (erythromycin 12 hydroxylase)

The same reaction in each source database:
- ModelSEED rxn03811 (erythromycin-D,NADPH:oxygen oxidoreductase (12-hydroxylating); R05522; erythromycin 12 hydroxylase): Erythromycin C = Erythromycin D
